Polyamine synthesis, degradation, and transport
Polyamine Metabolism and Gene Methylation in Conjunction with One-Carbon Metabolism. Kuniyasu Soda. Int J Mol Sci. 2018 Oct;19(10):3106. PMC6213949, F1

Polyamine synthesis, degradation, and transport. T-bar indicates the inhibitory activity. Arrow indicates the metabolic pathway or flow of substances. Dashed arrow indicates the supply of aminopropyl group from dcSAM. ODC: ornithine decarboxylase; SSAT: spermidine/spermine N1-acetyltransferase; APAO: N1-acetylpolyamine oxidase.
